RHEA:17601: ribulokinase

Enzyme classification: EC 2.7.1.16, ribulokinase; EC 2.7.1.47, D-ribulokinase
Equation: D-ribulose + ATP = D-ribulose 5-phosphate + ADP + H(+)
Left side:
- D-ribulose: CHEBI:17173; formula C5H10O5, charge 0; SMILES O=C(CO)[C@H](O)[C@H](O)CO
- ATP [ATP(4−)]: CHEBI:30616; formula C10H12N5O13P3, charge -4; SMILES Nc1ncnc2c1ncn2[C@@H]1O[C@H](COP(=O)([O-])OP(=O)([O-])OP(=O)([O-])[O-])[C@@H](O)[C@H]1O
Right side:
- D-ribulose 5-phosphate [D-ribulose 5-phosphate(2−)]: CHEBI:58121; formula C5H9O8P, charge -2; SMILES O=C(CO)[C@H](O)[C@H](O)COP(=O)([O-])[O-]
- ADP [ADP(3−)]: CHEBI:456216; formula C10H12N5O10P2, charge -3; SMILES Nc1ncnc2c1ncn2[C@@H]1O[C@H](COP(=O)([O-])OP(=O)([O-])[O-])[C@@H](O)[C@H]1O
- H(+) [hydron]: CHEBI:15378; formula H, charge 1; SMILES [H+]
Reaction SMILES (left to right): O=C(CO)[C@H](O)[C@H](O)CO.NC1=NC=NC2=C1N=CN2[C@@H]1O[C@H](COP(=O)([O-])OP(=O)([O-])OP(=O)([O-])[O-])[C@@H](O)[C@H]1O>>O=C(CO)[C@H](O)[C@H](O)COP(=O)([O-])[O-].NC1=NC=NC2=C1N=CN2[C@@H]1O[C@H](COP(=O)([O-])OP(=O)([O-])[O-])[C@@H](O)[C@H]1O.[H+]
Status: approved, chemically balanced.
Gene Ontology function: GO:0019150 D-ribulokinase activity
Cross-references: MetaCyc D-RIBULOKIN-RXN; KEGG R01526

Enzymes curated in Swiss-Prot (82 proteins, 81 organisms):
- Arabidopsis thaliana (Mouse-ear cress): XK1, D-ribulose kinase (Q8L794; experimental; PMID:27223615)
- Homo sapiens (Human): FGGY, FGGY carbohydrate kinase domain-containing protein (Q96C11; physiological direction left-to-right; experimental; PMID:27909055)
- Saccharomyces cerevisiae (strain ATCC 204508 / S288c) (Baker's yeast): YDR109C, D-ribulokinase YDR109C (Q04585; physiological direction left-to-right; experimental; PMID:27909055)
- Synechococcus elongatus (strain ATCC 33912 / PCC 7942 / FACHB-805) (Anacystis nidulans R2): PSK, D-ribulose kinase (Q31KC7; experimental; PMID:27223615)
- Anoxybacillus flavithermus (strain DSM 21510 / WK1): araB, Ribulokinase (B7GGV9; by sequence model)
- Bacillus licheniformis (strain ATCC 14580 / DSM 13 / JCM 2505 / CCUG 7422 / NBRC 12200 / NCIMB 9375 / NCTC 10341 / NRRL NRS-1264 / Gibson 46): araB, Ribulokinase (Q65GC1; by sequence model)
- Bacillus subtilis (strain 168): araB, Ribulokinase (P94524)
- Citrobacter koseri (strain ATCC BAA-895 / CDC 4225-83 / SGSC4696): araB, Ribulokinase (A8ALN9; by sequence model)
- Enterobacter sp. (strain 638): araB, Ribulokinase (A4W6G7; by sequence model)
- Erwinia tasmaniensis (strain DSM 17950 / CFBP 7177 / CIP 109463 / NCPPB 4357 / Et1/99): araB, Ribulokinase (B2VEQ9; by sequence model)
- Escherichia coli (strain 55989 / EAEC): araB, Ribulokinase (B7L4I4; by sequence model)
- Escherichia coli (strain ATCC 8739 / DSM 1576 / NBRC 3972 / NCIMB 8545 / WDCM 00012 / Crooks): araB, Ribulokinase (B1IRB5; by sequence model)
- Escherichia coli (strain K12 / MC4100 / BW2952): araB, Ribulokinase (C4ZPY6; by sequence model)
- Escherichia coli (strain K12): araB, Ribulokinase (P08204)
- Escherichia coli (strain SE11): araB, Ribulokinase (B6HZ43; by sequence model)
- Escherichia coli (strain SMS-3-5 / SECEC): araB, Ribulokinase (B1LFZ7; by sequence model)
- Escherichia coli (strain UTI89 / UPEC): araB, Ribulokinase (Q1RGD6; by sequence model)
- Escherichia coli O127:H6 (strain E2348/69 / EPEC): araB, Ribulokinase (B7UIA9; by sequence model)
- Escherichia coli O139:H28 (strain E24377A / ETEC): araB, Ribulokinase (A7ZHF4; by sequence model)
- Escherichia coli O157:H7: araB, Ribulokinase (P58541; by sequence model)
- Escherichia coli O157:H7 (strain EC4115 / EHEC): araB, Ribulokinase (B5YZ99; by sequence model)
- Escherichia coli O17:K52:H18 (strain UMN026 / ExPEC): araB, Ribulokinase (B7N7T7; by sequence model)
- Escherichia coli O1:K1 / APEC: araB, Ribulokinase (A1A7B0; by sequence model)
- Escherichia coli O45:K1 (strain S88 / ExPEC): araB, Ribulokinase (B7MAI6; by sequence model)
- Escherichia coli O6:H1 (strain CFT073 / ATCC 700928 / UPEC): araB, Ribulokinase (Q8FL88; by sequence model)
- Escherichia coli O6:K15:H31 (strain 536 / UPEC): araB, Ribulokinase (Q0TLS7; by sequence model)
- Escherichia coli O7:K1 (strain IAI39 / ExPEC): araB, Ribulokinase (B7NHG9; by sequence model)
- Escherichia coli O8 (strain IAI1): araB, Ribulokinase (B7M0F8; by sequence model)
- Escherichia coli O81 (strain ED1a): araB, Ribulokinase (B7MNS0; by sequence model)
- Escherichia coli O9:H4 (strain HS): araB, Ribulokinase (A7ZW13; by sequence model)
- Escherichia fergusonii (strain ATCC 35469 / DSM 13698 / CCUG 18766 / IAM 14443 / JCM 21226 / LMG 7866 / NBRC 102419 / NCTC 12128 / CDC 0568-73): araB, Ribulokinase (B7LVT4; by sequence model)
- Geobacillus kaustophilus (strain HTA426): araB, Ribulokinase (Q5KYP6; by sequence model)
- Geobacillus stearothermophilus (Bacillus stearothermophilus): araB, Ribulokinase (Q9S468; by sequence model)
- Geobacillus thermodenitrificans (strain NG80-2): araB, Ribulokinase (A4IPA2; by sequence model)
- Halalkalibacterium halodurans (strain ATCC BAA-125 / DSM 18197 / FERM 7344 / JCM 9153 / C-125) (Bacillus halodurans): araB, Ribulokinase (Q9KBQ3; by sequence model)
- Klebsiella pneumoniae subsp. pneumoniae (strain ATCC 700721 / MGH 78578): araB, Ribulokinase (A6T4K1; by sequence model)
- Klebsiella variicola (strain 342) (Klebsiella pneumoniae): araB, Ribulokinase (B5Y1Y0; by sequence model)
- Mus musculus (Mouse): Fggy, FGGY carbohydrate kinase domain-containing protein (A2AJL3; physiological direction left-to-right; by similarity)
- Mycolicibacterium smegmatis (Mycobacterium smegmatis): araB, Ribulokinase (Q9LBQ3; by sequence model)
- Pectobacterium atrosepticum (strain SCRI 1043 / ATCC BAA-672) (Erwinia carotovora subsp. atroseptica): araB, Ribulokinase (Q6D4W6; by sequence model)
- Pectobacterium carotovorum subsp. carotovorum (strain PC1): araB, Ribulokinase (C6DH20; by sequence model)
- Salmonella agona (strain SL483): araB, Ribulokinase (B5F784; by sequence model)
- Salmonella arizonae (strain ATCC BAA-731 / CDC346-86 / RSK2980): araB, Ribulokinase (A9MQF0; by sequence model)
- Salmonella dublin (strain CT_02021853): araB, Ribulokinase (B5FI46; by sequence model)
- Salmonella enteritidis PT4 (strain P125109): araB, Ribulokinase (B5R1U0; by sequence model)
- Salmonella gallinarum (strain 287/91 / NCTC 13346): araB, Ribulokinase (B5RGD4; by sequence model)
- Salmonella heidelberg (strain SL476): araB, Ribulokinase (B4TJ60; by sequence model)
- Salmonella newport (strain SL254): araB, Ribulokinase (B4SU24; by sequence model)
- Salmonella paratyphi A (strain AKU_12601): araB, Ribulokinase (B5BL44; by sequence model)
- Salmonella paratyphi A (strain ATCC 9150 / SARB42): araB, Ribulokinase (Q5PDF1; by sequence model)
- Salmonella paratyphi B (strain ATCC BAA-1250 / SPB7): araB, Ribulokinase (A9MYN9; by sequence model)
- Salmonella schwarzengrund (strain CVM19633): araB, Ribulokinase (B4TWU9; by sequence model)
- Salmonella typhi: araB, Ribulokinase (P58542; by sequence model)
- Salmonella typhimurium (strain LT2 / SGSC1412 / ATCC 700720): araB, Ribulokinase (P06188; by sequence model)
- Serratia proteamaculans (strain 568): araB, Ribulokinase (A8GE05; by sequence model)
- Shigella boydii serotype 18 (strain CDC 3083-94 / BS512): araB, Ribulokinase (B2U269; by sequence model)
- Shigella boydii serotype 4 (strain Sb227): araB, Ribulokinase (Q326H2; by sequence model)
- Shigella dysenteriae serotype 1 (strain Sd197): araB, Ribulokinase (Q32K30; by sequence model)
- Shigella flexneri: araB, Ribulokinase (Q83MG5; by sequence model)
- Shigella flexneri serotype 5b (strain 8401): araB, Ribulokinase (Q0T8D4; by sequence model)
- Shigella sonnei (strain Ss046): araB, Ribulokinase (Q3Z5U8; by sequence model)
- Shouchella clausii (strain KSM-K16) (Alkalihalobacillus clausii): araB, Ribulokinase (Q5WL06; by sequence model)
- Staphylococcus aureus (strain COL): araB, Ribulokinase (Q5HIC3; by sequence model)
- Staphylococcus aureus (strain MRSA252): araB, Ribulokinase (Q6GJB6; by sequence model)
- Staphylococcus aureus (strain MSSA476): araB, Ribulokinase (Q6GBT5; by sequence model)
- Staphylococcus aureus (strain MW2): araB, Ribulokinase (Q8NXY1; by sequence model)
- Staphylococcus aureus (strain Mu3 / ATCC 700698): araB, Ribulokinase (A7WYY2; by sequence model)
- Staphylococcus aureus (strain Mu50 / ATCC 700699): araB, Ribulokinase (P63549; by sequence model)
- Staphylococcus aureus (strain N315): araB, Ribulokinase (P63550; by sequence model)
- Staphylococcus aureus (strain NCTC 8325 / PS 47): araB, Ribulokinase (Q2G0M6; by sequence model)
- Staphylococcus aureus (strain Newman): araB, Ribulokinase (A6QEK4; by sequence model)
- Staphylococcus aureus (strain USA300): araB, Ribulokinase (Q2FJ88; by sequence model)
- Staphylococcus aureus (strain bovine RF122 / ET3-1): araB, Ribulokinase (Q2YSA9; by sequence model)
- Staphylococcus epidermidis (strain ATCC 12228 / FDA PCI 1200): araB, Ribulokinase (Q8CRC6; by sequence model)
- Staphylococcus epidermidis (strain ATCC 35984 / DSM 28319 / BCRC 17069 / CCUG 31568 / BM 3577 / RP62A): araB, Ribulokinase (Q5HLQ6; by sequence model)
- Staphylococcus saprophyticus subsp. saprophyticus (strain ATCC 15305 / DSM 20229 / NCIMB 8711 / NCTC 7292 / S-41): araB2, Ribulokinase 2 (Q49V87; by sequence model); araB1, Ribulokinase 1 (Q49ZR6; by sequence model)
- Vibrio parahaemolyticus serotype O3:K6 (strain RIMD 2210633): araB, Ribulokinase (Q87FK5; by sequence model)
- Yersinia pestis: araB, Ribulokinase (P58543; by sequence model)
- Yersinia pestis bv. Antiqua (strain Antiqua): araB, Ribulokinase (Q1C7J2; by sequence model)
- Yersinia pestis bv. Antiqua (strain Nepal516): araB, Ribulokinase (Q1CIX8; by sequence model)
- Yersinia pseudotuberculosis serotype I (strain IP32953): araB, Ribulokinase (Q66AF7; by sequence model)

Literature: PMID:27223615, PMID:13825363, PMID:13539035, PMID:5336963
